MNXR175818: RXN-10732.c

Reaction: aldehydo-D-glucose (MNXM1364062) + aloesone (MNXM8280) = Aloesin (MNXM15835) + H2O (WATER)
Mass and charge balanced.
Compounds:
- aldehydo-D-glucose (MNXM1364062; chebi:42758), C6H12O6, charge 0, SMILES O=C[C@H](O)[C@@H](O)[C@H](O)[C@H](O)CO
- aloesone (MNXM8280; chebi:59878), C13H12O4, charge 0, SMILES CC(=O)CC1=CC(=O)C2=C(C)C=C(O)C=C2O1
- Aloesin (MNXM15835; chebi:2608), C19H22O9, charge 0, SMILES CC(=O)CC1=CC(=O)C2=C(O1)C([C@@H]1O[C@H](CO)[C@@H](O)[C@H](O)[C@H]1O)=C(O)C=C2C
- H2O (WATER; mnx:WATER), H2O, charge 0, SMILES [H]O[H]

The same reaction in each source database:
- ModelSEED rxn21087 (RXN-10732.c): 2-acetonyl-7-hydroxy-5-methylchromone + D-Glucose = H2O + Aloesin
